One subsystem of OptFlux repository model iCY1106, a genome-scale metabolic model of an organism that the file does not name: 1 reaction and 1 gene.

- H+ + adenosine 5'-diphosphate + pyridoxamine 5'-phosphate -> adenosine 5'-triphosphate + pyridoxamine in the cytoplasm. pyridoxal phosphatase (EC 3.1.3.74), encoded by MA-073-581.

Subsystem: Metabolism of Cofactors and Vitamins:Vitamin B9 metabolism